Mitochondrial TCA as the hub for integrating metabolism and signaling in the aging network
The Aging Metabolome—Biomarkers to Hub Metabolites. Rishi Sharma, et al. Proteomics. 2020 Mar;20(5-6):1800407. PMC7117067, Figure 3

Mitochondrial TCA as the hub for integrating metabolism and signaling in the aging network. The four hub metabolites (red boxes) are interconnected via the mitochondrial TCA cycle. NAD+ is utilized during the TCA cycle to generate NADH and is regenerated during oxidative phosphorylation and during formation of lactate from pyruvate. NAD can also be produced by dietary supplementation of precursors of NAD such as nicotinamide (NAM) that is converted to nicotinamide mononucleotide (NMN) by the enzyme nicotinamide phosphoribosyl transferase (NAMPT). NADP is synthesized from NAD via the enzyme NAD kinase (NADK) that is localized to the cytoplasm and mitochondria. NADPH is generated during the pentose phosphate pathway (PPP) and used in biosynthetic and redox responsive pathways. αKG is a TCA intermediate, either generated from pyruvate or from glutamine by the enzyme αKG dehydrogenase (αKGDH). βHB, a ketone body, serves as an anaplerotic source for acetyl‐CoA in the TCA cycle. It is generated during starvation/fasting via the β‐oxidation of lipids in the liver and transported to tissues such as skeletal muscle and brain or can be generated by ketogenic amino acid (e.g., BCAA during exercise).
